Pathway figure: Current model for glucose-responsive system (GRS)
Paper: Glucose-Mediated Protein Arginine Phosphorylation/Dephosphorylation Regulates ylxR Encoding Nucleoid-Associated Protein and Cell Growth in Bacillus subtilis. Mitsuo Ogura. Front Microbiol. 2020;11:590828. PMC7546277, F1

Caption: The current model for glucose-responsive system (GRS). The indicated pathways were previously identified: in vivo association of CshA with RNAP (), glucose-stimulated CshA acetylation and sigX regulation (; ), CshA-dependent PylxS regulation driving YlxR expression, which regulates metabolic genes (), and transcriptional regulation of tsaEBD through the functional YlxR-binding to the promoter of tsaEBD, whose products are assembled and regulate pyruvate dehydrogenase translation (). Pyruvate dehydrogenase provides acetyl-CoA, which would be the acetyl moiety source for CshA acetylation. In the tsaD disruptant grown with glucose cellular acetyl-CoA pool was reduced (). Each pathway is supported by experimental evidence, however, considering the whole regulatory cascade there is a room for further verification. Arrows indicate transcription, translation, acetylation, enzymatic reaction, transcriptional activation or metabolic reaction. T-bars indicate transcriptional repression. Ac, acetyl moiety; RNAP, RNA polymerase.
